# CD209 mutation
KEGG variant 30835v1, Homo sapiens
Type: Loss of function
Gene: CD209  CD209 antigen isoform 1

[Variations]
mutations; OmimVar: 604672

[Networks]
IgSF CAM signaling (nt06546)

[Diseases]
Tuberculosis (H00342)
HIV infection (H01563)

[References]
Barreiro LB et al. Promoter variation in the DC-SIGN-encoding gene CD209 is associated with tuberculosis. PLoS Med 3:e20 (2006) doi:10.1371/journal.pmed.0030020
Martin MP et al. Association of DC-SIGN promoter polymorphism with increased risk for parenteral, but not mucosal, acquisition of human immunodeficiency virus type 1 infection. J Virol 78:14053-6 (2004) doi:10.1128/JVI.78.24.14053-14056.2004
